Relations of Homo sapiens MIR133A1HG in Comparative Toxicogenomics Database, through Pathway Commons

MIR133A1HG is affected by doxorubicin [PMID 29803840]; ethanol [PMID 31059573]; triclosan [PMID 30510588].